Screening Mammalian Cochlear Hair Cells to Identify Critical Processes in Aminoglycoside-Mediated Damage.
Screening Mammalian Cochlear Hair Cells to Identify Critical Processes in Aminoglycoside-Mediated Damage. Hyun Woo Lim, et al. Front Cell Neurosci. 2018;12:179. PMC6036173, Figure 2

Schematic diagram illustrating the various intracellular damage signaling cascades (red arrows) implicated by the kinase inhibitor screen (Ryals et al., ), and the points at which the inhibitors identified in the screen (green text) are predicted to intercede. Of the 160 inhibitors, 15 exhibited a statistically significant protective effect (ANOVA). The inhibitors appear to target different molecules and point to potential kinase pathway contributions to ototoxicity. AGs: aminoglycosides; FAK: focal adhesion kinase; Rac: Ras-related C3 botulinum toxin substrate; cdc42: cell division control protein 42 homolog; MEF: myocyte enhancer factor; ATF: Activating transcription factor; PDK: Phosphoinositide-dependent kinase; AKT: protein kinase B; mTOR: mechanistic target of rapamycin; e1F4: eukaryotic initiation factor 4; GF: growth factor; GFR: GF receptor; PI3K: phosphoinositide 3-kinase; GRB2: growth factor receptor-bound protein 2; SOS: son of sevenless; MEK: MAPK/ERK kinase; ERK: extracellular receptor kinase; Elk1: ETS domain-containing protein; Srf: serum response factor; Tpl2: tumor progression locus 2; DAMP: damage-associated molecular pattern; TLR4: Toll-like receptor.

Possible Homo sapiens genes, matched automatically to the figure's text: EGFR, SRC, GRB2, KRAS, HRAS, CDC42, COMP, CDK4, MTOR, ELK1, SRF, TLR4
